SynGO synapse annotation of Cplx1
Organism: Mus musculus
Type: Gene Ontology causal activity model
Rationale: Complexin-1 immunreactivity is present in the somata of the MNTB principal neurons indicating postsynaptic localization (Fig. 1C). Complexin-1 is present in the presynapse (co-localizing with the synaptic vesicle marker Vglut1) in the Calyx of Held terminal of the MNTB in the brainstem. IHC was performed using an antibody (SySy, rabbit anti-Cplx-1/2) that detects Complexin-1 and -2. Complexin-1 KO mice exhibit a loss of immunoreactivity in the somata of the MNTB principal neurons (Fig 11C) indicating the specificity of the antibody.. Experimental description: Cplx1+/+ and Cplx1-/- littermates of either sex were used for most of the experiments...

Annotated activities:
1. activity of Cplx1 [confocal microscopy, immunodetection assay: PMID 26019341]
   occurs in: postsynapse (part of calyx of Held) [PMID 26019341]

Gene products: Cplx1